Reaction: UDP + H(+) + an anthocyanidin 5-O-beta-D-glucoside 3-O-beta-D-sambubioside = UDP-alpha-D-glucose + an anthocyanidin 3-O-beta-D-sambubioside
Mass and charge balanced.
Compounds:
- UDP (MNXM1102128; chebi:58223), C9H11N2O12P2, charge -3, SMILES O=C1C=CN([C@@H]2O[C@H](COP(=O)([O-])OP(=O)([O-])[O-])[C@@H](O)[C@H]2O)C(=O)N1
- H(+) (MNXM1; mnx:PROTON), H, charge 1, SMILES [H+]
- an anthocyanidin 5-O-beta-D-glucoside 3-O-beta-D-sambubioside (MNXM741728; chebi:77944), C32H36O19*2, charge 0, SMILES [*]C1=CC(C2=[O+]C3=C(C=C2O[C@@H]2O[C@H](CO)[C@@H](O)[C@H](O)[C@H]2O[C@@H]2OC[C@@H](O)[C@H](O)[C@H]2O)C(O[C@@H]2O[C@H](CO)[C@@H](O)[C@H](O)[C@H]2O)=CC([O-])=C3)=CC([*])=C1O
- UDP-alpha-D-glucose (MNXM1364019; chebi:58885), C15H22N2O17P2, charge -2, SMILES O=C1C=CN([C@@H]2O[C@H](COP(=O)([O-])OP(=O)([O-])O[C@H]3O[C@H](CO)[C@@H](O)[C@H](O)[C@H]3O)[C@@H](O)[C@H]2O)C(=O)N1
- an anthocyanidin 3-O-beta-D-sambubioside (MNXM741691; chebi:77945), C26H26O14*2, charge 0, SMILES [*]C1=CC(C2=[O+]C3=C(C=C2O[C@@H]2O[C@H](CO)[C@@H](O)[C@H](O)[C@H]2O[C@@H]2OC[C@@H](O)[C@H](O)[C@H]2O)C([O-])=CC(O)=C3)=CC([*])=C1O

The same reaction in each source database:
- KEGG: UDP-glucose + Anthocyanidin 3-O-beta-D-sambubioside <=> UDP + Anthocyanidin 5-O-beta-D-glucoside 3-O-beta-D-sambubioside
- Rhea: an anthocyanidin 3-O-beta-D-sambubioside + UDP-alpha-D-glucose = an anthocyanidin 5-O-beta-D-glucoside 3-O-beta-D-sambubioside + UDP + H(+)

Names: UDP-alpha-D-glucose:anthocyanidin-3-O-beta-D-sambubioside 5-O-glucosyltransferase; anthocyanin 3-O-sambubioside 5-O-glucosyltransferase
EC numbers: 2.4.1.295 (anthocyanin 3-O-sambubioside 5-O-glucosyltransferase)
Source identifiers: KEGG R10265, Rhea 35415
MetaNetX MNXR152560
